NDUFV3: pathway-derived functional interactions
Reactome functional interaction network. Organism: Homo sapiens.

NDUFV3 is acted on by [activation] COQ10A, COQ10B.
NDUFV3 is functionally linked, without direction, to [same complex, shared input] ACAD9, COA1, ECSIT, LONP1, MT-ND1, MT-ND2, MT-ND3, MT-ND4, MT-ND5, MT-ND6, NDUFA1, NDUFA10, NDUFA11, NDUFA12, NDUFA13, NDUFA2, NDUFA3, NDUFA5, NDUFA6, NDUFA7, NDUFA8, NDUFA9, NDUFAB1, NDUFAF1, NDUFAF2, NDUFAF3, NDUFAF4, NDUFAF5, NDUFAF6, NDUFAF7, NDUFB1, NDUFB10, NDUFB11, NDUFB2, NDUFB3, NDUFB4, NDUFB5, NDUFB6, NDUFB7, NDUFB8, NDUFB9, NDUFC1, NDUFC2, NDUFS1, NDUFS2, NDUFS3, NDUFS4, NDUFS5, NDUFS6, NDUFS7, NDUFS8, NDUFV1, NDUFV2, TIMMDC1, TMEM126B, TMEM186.